Pathway figure: In silico co-factor balance estimation using constraint-based modelling informs metabolic engineering in Escherichia coli
Paper: In silico co-factor balance estimation using constraint-based modelling informs metabolic engineering in Escherichia coli. Laura de Arroyo Garcia, et al. PLoS Comput Biol. 2020 Aug;16(8):e1008125. PMC7440669, F2
Candidate Homo sapiens genes, from OCR of the figure and alias matching: LDHD, ME1, ME2

Caption: (A) All reactions in the E.coli Core Model that directly contribute to the intracellular levels of ATP and NAD(P)H pools (blue or yellow circle, accordingly). Arrows pointing inwards on the left display reactions leading to ATP or NAD(P)H build-up (i.e. co-factor production), while arrows pointing outwards on the right show reactions that drain the co-factor pools (i.e. co-factor consumption). The thickness of the arrows represent the varying fluxes of these reactions. The CBA protocol identifies all co-factor related reactions producing and/or consuming ATP or NAD(P)H, it records their fluxes and distributes them across five core categories: (1) co-factor production, (2) biomass production, (3) waste release, (4) cellular maintenance and (4) target production (this category is target product specific). (B) Theoretical example of how the classification of ATP reactions is handled by the CBA protocol. Co-factor fluxes (here illustrated by the varying arrow thickness) are dependent on the co-factor stoichiometric coefficient and flux calculated by FBA. ATP production accounts for all reactions that generate a positive ATP flux. The ATP waste category accounts for both ATP produced during acetate production, but also ATP consumed in ATP-hydrolysing reactions (also known as ‘ATP burning’ reactions), such as ATPM and ADK1. ATP biomass includes the ATP flux consumed during biomass formation. The ATP target category is pathway-specific, accounts for only those synthetic reactions introduced into the stoichiometric model, and will lead to a positive or negative flux according to whether the synthetic pathway leads to the formation or drain of intracellular ATP, respectively. If the synthetic pathway is ATP-neutral, the net value for this category will be zero. ATP maintenance includes any ATP consumed in additional metabolic activities and not considered in the aforementioned categories. (C) Theoretical example of how the classification of redox reactions is handled by the CBA protocol, similarly to (B). The NAD(P)H waste category also accounts for reactions GND, PDH, AKGDH, ICDHyr, which produce NAD(P)H but simultaneously release CO2, and reactions such as LDH_D and ADHEr that consume NAD(P)H and release fermentation products. For categories including both positive and negative co-factor fluxes, the net is calculated for that category. Figure design inspired by [].
